Regulated entity: PTCRA
Type: protein
Organism: Homo sapiens
Identifier: Q6ISU1
Protein name: Pre T-cell antigen receptor alpha

Curated causal relations that act on it:
1. TCF12 (Transcription factor 12) increases the expression of PTCRA by transcriptional regulation (indirect).
  Evidence (PMID 22577461; Homo sapiens): Hebalt positively regulates t-cell genes, such as pt_ and notch3